Subunit: GPC1
Organism: Homo sapiens

Complexes listed under this subunit:
GPC1 x4 [PDB; PDB:4bwe, PDB:4ywt, PDB:4ad7, PDB:4acr]